Organism: Sus scrofa
Source: Phospho.ELM

Substrates and sites (1):
- ANXA1 (annexin A1): Y21 AWFIDNEEQEYIKTVKGSKGG; PMID 3020049

Kinase or kinase group: EGFR (epidermal growth factor receptor)
